enabled by CDC48 Scer
Organism: Saccharomyces cerevisiae S288C
Type: Gene Ontology causal activity model

Steps, upstream to downstream:
1. activity of CDC48 [PMID 36125415]
   is causally upstream of or within step 2 (endocytic recycling) [PMID 36125415]

2. endocytic recycling

3. activity of NPL4 [PMID 36125415]
   is causally upstream of or within step 4 (endocytic recycling) [PMID 36125415]

4. endocytic recycling

Gene products: CDC48, NPL4